Ligand: RWJ-351647
Type: synthetic organic

Targets:
- V1A receptor [AVPR1A] (antagonist; pKi 7.6; human; PMID 16620295)
- V2 receptor [AVPR2] (antagonist; pKi 9.0; human; PMID 16620295)